Organism: Drosophila melanogaster
Source: miRTarBase
Content: experimentally tested microRNA to target interactions; genes are those of the organism named

Repressed targets with strong evidence (2):
- Eip74EF (Ecdysone-induced protein 74EF): Luciferase reporter assay; PMID 15943864
- Su(z)12 (Su(z)12): Luciferase reporter assay; PMID 15738385

microRNA: dme-miR-34-5p
